# Inner membrane transport protein YhjV (yhjV, b3539, UniProt P37660)

Organism: Escherichia coli K-12 MG1655
General function: amino acid transmembrane transport

## Gene Ontology
Function: amino acid transmembrane transport; integral component of membrane; plasma membrane